octanoyl-CoA + H2O = S-octanoyl-4'-phosphopantetheine + adenosine 3',5'-bisphosphate + 2 H(+)
Rhea reaction RHEA:50016

Left side:
- octanoyl-CoA [octanoyl-CoA(4−)]: CHEBI:57386; formula C29H46N7O17P3S, charge -4; SMILES CCCCCCCC(=O)SCCNC(=O)CCNC(=O)[C@H](O)C(C)(C)COP(=O)([O-])OP(=O)([O-])OC[C@H]1O[C@@H](n2cnc3c(N)ncnc32)[C@H](O)[C@@H]1OP(=O)([O-])[O-]
- H2O [water]: CHEBI:15377; formula H2O, charge 0; SMILES O
Right side:
- S-octanoyl-4'-phosphopantetheine [S-octanoyl-4'-phosphopantetheine(2−)]: CHEBI:132013; formula C19H35N2O8PS, charge -2; SMILES CCCCCCCC(=O)SCCNC(=O)CCNC(=O)[C@H](O)C(C)(C)COP(=O)([O-])[O-]
- adenosine 3',5'-bisphosphate [adenosine 3',5'-bismonophosphate(4−)]: CHEBI:58343; formula C10H11N5O10P2, charge -4; SMILES Nc1ncnc2c1ncn2[C@@H]1O[C@H](COP(=O)([O-])[O-])[C@@H](OP(=O)([O-])[O-])[C@H]1O
- 2 x H(+) [hydron]: CHEBI:15378; formula H, charge 1; SMILES [H+]
Reaction SMILES (left to right): CCCCCCCC(=O)SCCNC(=O)CCNC(=O)[C@H](O)C(C)(C)COP(=O)([O-])OP(=O)([O-])OC[C@H]1O[C@@H](N2C=NC3=C2N=CN=C3N)[C@H](O)[C@@H]1OP(=O)([O-])[O-].[H]O[H]>>CCCCCCCC(=O)SCCNC(=O)CCNC(=O)[C@H](O)C(C)(C)COP(=O)([O-])[O-].NC1=NC=NC2=C1N=CN2[C@@H]1O[C@H](COP(=O)([O-])[O-])[C@@H](OP(=O)([O-])[O-])[C@H]1O.[H+].[H+]
Status: approved, chemically balanced.
Gene Ontology function: GO:0010945 coenzyme A diphosphatase activity
Specific form of: an acyl-CoA + H2O = an acyl-4'-phosphopantetheine + adenosine 3',5'-bisphosphate + 2 H(+) (RHEA:50044)

Enzymes curated in Swiss-Prot (11 proteins, 7 organisms):
- Mus musculus (Mouse): Nudt19, Acyl-coenzyme A diphosphatase NUDT19 (P11930; physiological direction left-to-right; experimental; PMID:16185196); Nudt7, Peroxisomal coenzyme A diphosphatase NUDT7 (Q99P30; physiological direction left-to-right; experimental; PMID:18799520, PMID:29378847); Nudt8, Mitochondrial coenzyme A diphosphatase NUDT8 (Q9CR24; physiological direction left-to-right; experimental; PMID:31004344)
- Gallus gallus (Chicken): NUDT19, Acyl-coenzyme A diphosphatase NUDT19 (Q5ZL13; physiological direction left-to-right; by similarity)
- Homo sapiens (Human): NUDT19, Acyl-coenzyme A diphosphatase NUDT19 (A8MXV4; physiological direction left-to-right; by similarity); NUDT7, Peroxisomal coenzyme A diphosphatase NUDT7 (P0C024; physiological direction left-to-right; by similarity); NUDT8, Mitochondrial coenzyme A diphosphatase NUDT8 (Q8WV74; physiological direction left-to-right; by similarity)
- Mus caroli (Ryukyu mouse) (Ricefield mouse): Nudt19, Acyl-coenzyme A diphosphatase NUDT19 (Q7M0H3; physiological direction left-to-right; by similarity)
- Mus saxicola (Elliot's brown spiny mouse) (Rock-loving mouse): Nudt19, Acyl-coenzyme A diphosphatase NUDT19 (Q7M0H4; physiological direction left-to-right; by similarity)
- Rattus norvegicus (Rat): Nudt19, Acyl-coenzyme A diphosphatase NUDT19 (Q6AYD9; physiological direction left-to-right; by similarity)
- Xenopus laevis (African clawed frog): nudt19, Acyl-coenzyme A diphosphatase NUDT19 (Q5PQ50; physiological direction left-to-right; by similarity)

Literature: PMID:16185196, PMID:18799520, PMID:31004344
